2-Dehydro-L-gulonate (cpd15351) in ModelSEED biochemistry

formula C6H9O7, charge -1, mass 193.0

BiGG 2dhguln

Formed in:
- NADPH + H+ + 2,5-diketo-D-gluconate <=> NADP + 2-Dehydro-L-gulonate (rxn08345, EC 1.1.1.-, 1.1.1.274)
Consumed in:
- NADH + H+ + 2-Dehydro-L-gulonate <=> NAD + L-Idonate (rxn07969, EC 1.1.1.-)
- NADPH + H+ + 2-Dehydro-L-gulonate <=> NADP + L-Idonate (rxn07970, EC 1.1.1.-, 1.1.1.215)